(9Z)-18-hydroxyoctadec-9-enoyl-CoA (cpd35917) in ModelSEED biochemistry

formula C39H64N7O18P3S, charge -4, mass 1043.952; SMILES CC(C)(COP(=O)([O-])OP(=O)([O-])OC[C@H]1O[C@@H](n2cnc3c(N)ncnc32)[C@H](O)[C@@H]1OP(=O)([O-])[O-])[C@@H](O)C(=O)NCCC(=O)NCCSC(=O)CCCCCCC/C=C\CCCCCCCCO; InChIKey MQACSUXWIYYZAK-UTNXWDCOSA-J

Synonyms: (9Z)-18-hydroxyoctadec-9-enoyl-CoA(4-); (9Z)-18-hydroxyoctadec-9-enoyl-coenzyme A(4-); (9Z)-18-hydroxyoctadecenoyl-CoA; (9Z)-18-hydroxyoctadecenoyl-coenzyme A(4-); 18-hydroxyoleoyl-CoA; 18-hydroxyoleoyl-coenzyme A(4-); omega-hydroxyoleoyl-CoA

MetaCyc CPD-17370; ChEBI 86044

Formed in:
- O2 + cis-octadec-9-enoyl-coa + Reduced flavin <=> H2O + H+ + Flavin + (9Z)-18-hydroxyoctadec-9-enoyl-CoA (rxn42031, EC 1.14.14.129)
- ATP + CoA + 18-Hydroxyoleate <=> PPi + AMP + (9Z)-18-hydroxyoctadec-9-enoyl-CoA (rxn44245)
- O2 + Oleoyl-CoA + reduced [NADPH--hemoprotein reductase] <=> H2O + H+ + (9Z)-18-hydroxyoctadec-9-enoyl-CoA + oxidized [NADPH--hemoprotein reductase] (rxn52016)
Consumed in:
- NADP + (9Z)-18-hydroxyoctadec-9-enoyl-CoA <=> NADPH + H+ + 18-oxo-9Z-octadec-9-enoyl-CoA (rxn42182)
- 2 NADPH + 2 H+ + (9Z)-18-hydroxyoctadec-9-enoyl-CoA <=> 2 NADP + CoA + (9Z)-octadec-9-ene-1,18-diol (rxn44841)
- Glycerol-3-phosphate + (9Z)-18-hydroxyoctadec-9-enoyl-CoA <=> CoA + 1-(18-hydroxyoleoyl)-2-lyso-phosphatidate (rxn45107)
- 1-[18-hydroxyoeoyl]-2-[18-hydroxy-linoleoyl]-sn-glycerol + (9Z)-18-hydroxyoctadec-9-enoyl-CoA <=> CoA + tri-acyl estolide (rxn47782)